Caption: A proposed pathway facilitating the removal of ROS/RNS by internal antioxidant systems with ACN support. ROS/RNS production is a natural process occurring in most aerobic cells. Increased production is therefore related to injurious stimuli. Internal antioxidant systems are present to facilitate the removal of normal ROS/RNS production (pictured at point 1); however, inadequate removal or excessive production can result in cellular pathology such as lipid, protein and DNA damage (pictured at point 2). Anthocyanins can support this facilitated removal through their additional antioxidant properties, preventing further pathological progression.
Paper: Anthocyanins and Human Health—A Focus on Oxidative Stress, Inflammation and Disease. Hollie Speer, et al. Antioxidants (Basel). 2020 May;9(5):366. PMC7278778, F2
Pathway figure: Proposed pathway facilitating the removal of ROS/RNS by internal antioxidant systems with ACN support
